(1-(2,2-diphenyl-(1,3)dioxolan-4-yl)-ethyl)-dimethyl-amine
Oryctolagus cuniculus, Comparative Toxicogenomics Database, MeSH C425227

Interactions in context:
- (1-(2,2-diphenyl-(1,3)dioxolan-4-yl)-ethyl)-dimethyl-amine analog binds to and results in decreased activity of CHRM1 protein (PMID 11206470)
- (1-(2,2-diphenyl-(1,3)dioxolan-4-yl)-ethyl)-dimethyl-amine binds to and results in decreased activity of CHRM1 protein (PMID 11206470)
